MNXR172981: reaction in the MetaNetX namespace

Reaction: Adenosine-5'-O-p-nitrophenylphosphoramidate (MNXM1100258) + H2O (WATER) = 4-nitroaniline (MNXM2087) + AMP (MNXM728294)
Not balanced or not checked.
EC numbers: 3

The same reaction in each source database:
- SABIO-RK 15215: H2O + Adenosine-5'-O-p-nitrophenylphosphoramidate = AMP + 4-Nitroaniline
